7-cyano-7-deazaguanine biosynthesis in Anaeromyxobacter sp. (strain Fw109-5)

Class: Purine metabolism

Member: 7-cyano-7-deazaguanine synthase, gene queC (Anae109_3919), UniProt A7HHA2, EC 6.3.4.20
  7-carboxy-7-carbaguanine + NH4(+) + 2 ATP => 7-cyano-7-carbaguanine + 2 AMP + 2 diphosphate + 2 H(+) [RHEA:27982]
  7-carboxy-7-carbaguanine + ATP + H(+) => 7-carboxyadenylyl-7-carbaguanine + diphosphate [RHEA:85175]
  7-carboxyadenylyl-7-carbaguanine + NH4(+) => 7-amido-7-carbaguanine + AMP + 2 H(+) [RHEA:85179]
  7-amido-7-carbaguanine + ATP => 7-iminomethyladenylyl-7-carbaguanine + diphosphate [RHEA:85183]
  7-iminomethyladenylyl-7-carbaguanine => 7-cyano-7-carbaguanine + AMP + H(+) [RHEA:85187]
  Cofactors: Zn(2+)
  Function: Catalyzes the ATP-dependent conversion of 7-carboxy-7-deazaguanine (CDG) to 7-cyano-7-deazaguanine (preQ(0)).
  Evidence for the pathway: by sequence model
